Compound: Hydrochlorothiazide
KEGG compound C07041

Properties:
- Formula: C7H8ClN3O4S2
- Exact mass: 296.9645
- Mol weight: 297.74

Comment:
- Same as: D00340

Cross-references:
- CAS: 58-93-5
- PubChem: 9253
- ChEBI: 5778
- PDB-CCD: HCZ[PDBj]
